Drug: Elvitegravir (JAN/USAN)
KEGG drug D06677
Also called: Vitekta (TN)

Properties
Formula: C23H23ClFNO5
Exact mass: 447.1249
Mol weight: 447.88

Efficacy
Antiviral, HIV integrase inhibitor

Diseases
HIV-1 infection

Targets
HIV-1 integrase

Pathways of the targets
Viral genome structure (ko03230)
Viral replication (ko03240)
Viral life cycle - HIV-1 (ko03250)

Class
Antiviral
DG03107  Anti-HIV agent
DG03135  HIV integrase inhibitor

Classification
Anatomical Therapeutic Chemical (ATC) classification > J ANTIINFECTIVES FOR SYSTEMIC USE > J05 ANTIVIRALS FOR SYSTEMIC USE > J05A DIRECT ACTING ANTIVIRALS > J05AJ Integrase inhibitors > J05AJ02 Elvitegravir
Drug groups > Antiviral > DG03107  Anti-HIV agent > DG03135  HIV integrase inhibitor
Antimicrobials > Antivirals > Genome replication inhibitor > HIV integrase inhibitor
Antimicrobials abbreviations > Antivirals > Genome replication inhibitor > HIV integrase inhibitor
New drug approvals in Europe [br08329.html] > European public assessment reports (EPAR) authorised medicine

Comment
Component of Stribild (TN)
ATC code: J05AJ02
Product (mixture): D10755<JP/US> D10756<US>

Cross-references
CAS: 697761-98-1
PubChem: 47208328
PDB-CCD: ELV[PDBj]
LigandBox: D06677
NIKKAJI: J2.543.801I
